SNORA21 (Homo sapiens): relations recorded in Comparative Toxicogenomics Database
Pathway Commons computed the links between genes from records about chemicals. Many just mean that two genes share a chemical or a treatment in the cited papers.

SNORA21 has its expression controlled by NOG [PMID 27188386].
SNORA21 is affected by Lactic Acid [PMID 30851411]; alpha phellandrene [PMID 25075043]; bisphenol A [PMID 29275510]; cisplatin [PMID 27392435]; dorsomorphin [PMID 27188386]; doxorubicin [PMID 29803840]; ethyl methanesulfonate [PMID 23649840]; formaldehyde [PMID 23649840]; leflunomide [PMID 28988120]; methyl methanesulfonate [PMID 23649840]; methylmercury chloride [PMID 28001369]; nickel atom [PMID 24768652]; sunitinib [PMID 31533062]; trichostatin A [PMID 24935251, 26272509, 27188386]; valproic acid [PMID 23179753, 26272509, 28001369, 29154799]; versicolorin A [PMID 32106047].